Target: AKAP14
Organism: Homo sapiens
Identifier: Q86UN6
Protein name: A-kinase anchor protein 14

Regulation collected from pathway and interaction resources:
- ATR (Serine/threonine-protein kinase ATR) acts on AKAP14 [SPIKE; PMID 18077418]
- PRKACA (cAMP-dependent protein kinase catalytic subunit alpha) acts on AKAP14 [HPRD, PhosphoPoint; PMID 12475942]
- AR (Androgen receptor) regulates transcription of AKAP14 [HTRIdb; PMID 20610535]
- FOXP3 (Forkhead box protein P3) regulates transcription of AKAP14 [HTRIdb; PMID 20554955]
- Binding partners, no direction known: PRKAR2A [HINT, HPRD, HuRI; PMID 12475942, 33961781, 12672969, 9497389]; PRKAR2B [HINT, HPRD, HuRI, IntAct; PMID 33961781, 12475942, 32296183]

Intercellular roles and location: intracellular